PAK5 (Homo sapiens): relations recorded in HumanCyc
These relations were computed from reaction records, so a cited paper may support only one of the underlying steps.

PAK5 catalyses a step that follows the step catalysed by OGA [PMID 11788610].